A drug

Properties
* Formula: C20H21N7O7. Ca. xH2O

Efficacy
* Anti-anemic (folate deficiency), Antidote (antifolate), Antineoplastic (enhancer), Supplement (folic acid)

Diseases
* Osteosarcoma
* Colorectal cancer

Name of this drug: Leucovorin calcium (USP)
KEGG drug D01211
Also called: Calcium folinate (JP19); Uzel (TN); Wellcovorin (TN)

Products
* LEUCOVORIN CALCIUM (American Health Packaging), LEUCOVORIN (BluePoint Laboratories), LEUCOVORIN CALCIUM (BluePoint Laboratories), LEUCOVORIN CALCIUM (Fresenius Kabi USA), LEUCOVORIN CALCIUM (Fresenius Kabi USA), LEUCOVORIN CALCIUM (Fresenius Kabi USA), LEUCOVORIN CALCIUM (Fresenius Kabi USA), LEUCOVORIN CALCIUM (Hikma Pharmaceuticals USA), LEUCOVORIN CALCIUM (Hikma Pharmaceuticals USA), LEUCOVORIN CALCIUM (Ingenus Pharmaceuticals), LEUCOVORIN CALCIUM (Ingenus Pharmaceuticals), LEUCOVORIN CALCIUM (Leading Pharma), LEUCOVORIN CALCIUM (Leucovorin Calcium Tablets), LEUCOVORIN CALCIUM (Major Pharmaceuticals), LEUCOVORIN CALCIUM (Mylan Institutional), LEUCOVORIN CALCIUM (Mylan Institutional LLC), LEUCOVORIN CALCIUM (Sagent Pharmaceuticals), LEUCOVORIN CALCIUM (Sagent Pharmaceuticals), LEUCOVORIN CALCIUM (Sagent Pharmaceuticals), LEUCOVORIN CALCIUM (Teva Parenteral Medicines), LEUCOVORIN CALCIUM (Teva Parenteral Medicines), LEUCOVORIN CALCIUM (Teva Pharmaceuticals USA), LEUCOVORIN CALCIUM (West-Ward Pharmaceuticals Corp.)

Classification
* Anatomical Therapeutic Chemical (ATC) classification > V VARIOUS > V03 ALL OTHER THERAPEUTIC PRODUCTS > V03A ALL OTHER THERAPEUTIC PRODUCTS > V03AF Detoxifying agents for antineoplastic treatment > V03AF03 Calcium folinate
* USP drug classification > Antineoplastics > Antineoplastic Adjuncts/Mitigators > Leucovorin
* USP drug classification > Antineoplastics > Antineoplastics, Other > Antineoplastics, Miscellaneous > Leucovorin
* Therapeutic category of drugs in Japan > 3  Agents affecting metabolism > 39  Other agents affecting metabolism > 392  Antidotes > 3929  Others
* Drugs listed in the Japanese Pharmacopoeia > Chemicals

Comment
* Tetrahydrofolic acid derivative
* Therapeutic category: 3929
* ATC code: V03AF03
* Chemical structure group: DG02073
* Product (DG02073): D01211<JP/US>

Cross-references
* PubChem: 7848274
* ChEBI: 31340
* LigandBox: D01211
* NIKKAJI: J29.064E
